MucP (mucP, PA3649)

Organism: Pseudomonas aeruginosa PAO1
Location: Cytoplasmic Membrane
General function: proteolysis, signal transduction
Specific function: protein binding, metalloendopeptidase activity, metallopeptidase activity

Gene Ontology
Component: integral component of membrane; plasma membrane
Function: protein binding; metalloendopeptidase activity; metallopeptidase activity
Process: proteolysis; signal transduction